ZDB-PUB-200403-198 ddx20 gemin smn1
GO-CAM causal activity model. Organism: Danio rerio.
Gene products: ddx20, gemin5, smn1

Activities:
1. activity of smn1 [PMID 32218991]
   is causally upstream of or within neuromast regeneration [PMID 32218991]
2. activity of gemin5 [PMID 32218991]
   is causally upstream of or within neuromast regeneration [PMID 32218991]
3. activity of ddx20 [PMID 32218991]
   is causally upstream of or within neuromast regeneration [PMID 32218991]
4. activity of ddx20 [PMID 32218991]
   is causally upstream of or within fin regeneration [PMID 32218991]
5. activity of ddx20 [PMID 32218991]
   is causally upstream of or within liver regeneration [PMID 32218991]
Other statements:
- gemin5
- molecular_function
- neuromast regeneration
- smn1